Curated chemical-gene interactions, Comparative Toxicogenomics Database
Organism: Homo sapiens

Effects on cell and tissue processes:
- [the compound co-treated with CD55] results in decreased complement activation, in Heart (PMID 18165780)

Compound: Platelet Aggregation Inhibitors (MeSH D010975)
